NADH to trimethylamine N-oxide electron transfer

Organisms with evidence: Escherichia coli str. K-12 substr. MG1655
Source: MetaCyc

Identifier: PWY0-1347
Synonyms: NADH to TMAO electron transfer
Pathway class: Anaerobic Respiration; Electron Transfer Chains
Expected taxonomic range: Bacteria
Key reactions: Trimethylamine-N-oxide reductase (menaquinone); NADH:menaquinone oxidoreductase (H+-transporting)

Reactions in order:
1. a menaquinone + 5 H+ + NADH => 4 H+ [out] + a menaquinol + NAD+ (EC 1.6.5.-; RXN0-5388)
   enzyme: NADH:menaquinone oxidoreductase (H+-transporting) [Escherichia coli], encoded by nuoA (b2288) + nuoH (b2282) + nuoJ (b2280) + nuoK (b2279) + nuoL (b2278) + nuoM (b2277) + nuoN (b2276) + nuoI (b2281) + nuoG (b2283) + nuoF (b2284) + nuoE (b2285) + nuoC (b2286) + nuoB (b2287); located in inner membrane (sensu Gram-negative Bacteria)
2. trimethylamine N-oxide [out] + H+ [out] + a menaquinol => H2O [out] + trimethylamine [out] + a menaquinone (EC 1.7.2.3; RXN0-5264)
   enzyme: menaquinol:trimethylamine N-oxide oxidoreductase [Escherichia coli], encoded by torC (b0996) + torA (b0997); cofactors: bis(guanylyl molybdopterin) cofactor, heme c; located in cell wall (sensu Gram-negative Bacteria), periplasm (sensu Gram-negative Bacteria), inner membrane (sensu Gram-negative Bacteria)

Genes (15): nuoA, nuoH, nuoJ, nuoK, nuoL, nuoM, nuoN, nuoI, nuoG, nuoF, nuoE, nuoC, nuoB, torC, torA
